Organism: Mus musculus
Source: MitoCarta3.0 (Rath et al. 2021, PMID:33174596)

Members (5):
- Coasy: (matrix)
- Nudt19 (nudix hydrolase 19): (matrix)
- Nudt8 (nudix hydrolase 8): (matrix)
- Pank2 (pantothenate kinase 2): (intermembrane space)
- Slc25a42 (solute carrier family 25, member 42): (inner membrane)

Mitochondrial pathway: Coenzyme A metabolism
Parent terms: is a Metals and cofactors
